# Finafloxacin (INN)
KEGG drug D10575
Also called: Xtoro (TN)

Properties:
- Formula: C20H19FN4O4
- Exact mass: 398.139
- Mol weight: 398.3877

Efficacy:
- Antibacterial, Nucleic acid biosynthesis inhibitor

Targets:
- DNA gyrase
- topoisomerase IV

Interactions:
- DDI search

Class:
- Antibacterial
- DG01550  Quinolone
- DG01549  Fluoroquinolone

Classification:
- Drug groups > Antibacterial > DG01550  Quinolone > DG01549  Fluoroquinolone
- Antimicrobials > Antibacterials > Nucleic acid synthesis inhibitor > Fluoroquinolone
- New drug approvals in the USA [br08319.html] > New molecular entities and new therapeutic biological products
- New drug approvals in the USA, Europe and Japan [br08328.html] > Approval dates by FDA, EMA and PMDA

Comment:
- Fluoroquinolones

Cross-references:
- CAS: 209342-40-5
- PubChem: 254741537
- ChEBI: 85176
